Pathway figure: A schematic diagram of different components making up the interleukin-23 (IL-23) and IL-12 receptors and the common signal transduction and activator of transcription 4 (STAT4) activation pathway
Paper: Interleukin-23: as a drug target for autoimmune inflammatory diseases. Chunlei Tang, et al. Immunology. 2012 Feb;135(2):112-124. PMC3277713, Figure 1
Possible Homo sapiens genes, matched automatically to the figure's text: IL23R, IL12RB1, IL12RB2, TK2, JAK2, TYK2, STAT4

Caption: A schematic diagram of different components making up the interleukin-23 (IL-23) and IL-12 receptors and the common signal transduction and activator of transcription 4 (STAT4) activation pathway. IL-12 receptor β1 (IL-12Rβ1) and IL-12Rβ2 each consists of three fibronectin type III (yellow) domains and two cytokine receptor (green) domains with an additional immunoglobulin-like domain (blue) on the latter. IL-23R closely resembles IL-12Rβ2 but without the fibronectin type III domains.
